Pathway figure: Impact of STAT Proteins in Tumor Progress and Therapy Resistance in Advanced and Metastasized Prostate Cancer
Paper: Impact of STAT Proteins in Tumor Progress and Therapy Resistance in Advanced and Metastasized Prostate Cancer. Celina Ebersbach, et al. Cancers (Basel). 2021 Oct;13(19):4854. PMC8508518, F2
Candidate Homo sapiens genes, from OCR of the figure and alias matching: SRC, SOCS1, SOCS3

Caption: Schematic illustration of different ways of STAT activation and negative regulation. (A) STATs are activated by phosphorylation. In the canonical JAK/STAT pathway, extracellular binding of cytokines or hormones to cytokine receptors activates receptor-associated JAKs, which then phosphorylate STATs. Non-canonical signaling includes growth hormone receptors, like the EGF-receptor, which can phosphorylate STATs directly. Furthermore, viral oncoproteins, like v-src, activate STAT constitutively. Phosphorylated STATs form homo- or heterodimers and translocate to the nucleus. They regulate gene expression by binding to IRSE or GAS in the promoter region of their target genes. (B) Negative regulation of JAK/STAT pathway includes inhibition of JAK proteins by SOCS1, whereas SOCS3 binds to JAK-proximal sites on transmembrane receptors and inhibits binding of STATs to receptors. PIAS binds to STAT dimers in the nucleus, thereby inhibiting their transcriptional activity. (Created with BioRender.com, accessed on 10 September 2021).
